Ints1: innate immunity interactions
Curated in InnateDB. Organism: Mus musculus.

Eed physically associates with Ints1 (physical association). coimmunoprecipitation, stem cell, embryo, PMID 24457600